# CASR mutation
KEGG variant 846v1, Homo sapiens
Type: Loss of function
Gene: CASR  extracellular calcium-sensing receptor isoform 2 precursor

Variations:
* mutation R886P; ClinVar: 379932; dbSNP: rs1057520791
* mutation F881L; ClinVar: 8340; dbSNP: rs104893704
* mutation E297K; ClinVar: 8313; dbSNP: rs121909259
* mutation R185Q; ClinVar: 8314; dbSNP: rs104893689
* mutation R277L; ClinVar: 8317; dbSNP: rs28936684
* mutation C582Y; ClinVar: 8318; dbSNP: rs104893690
* mutation S749Qfs; ClinVar: 8319; dbSNP: rs869320729
* mutation G670E; ClinVar: 8329; dbSNP: rs104893700
* mutation R648Ter; ClinVar: 8341; dbSNP: rs104893705
* mutation R185Ter; ClinVar: 8345; dbSNP: rs104893707
* mutation G94Ter; ClinVar: 8351; dbSNP: rs104893709

Networks:
* CaSR-PTH signaling (nt06318)

Diseases:
* Primary hyperparathyroidism (H00246)
* Neonatal hyperparathyroidism (H02030)

References:
* Hendy GN et al. Calcium-sensing receptor and associated diseases. Prog Mol Biol Transl Sci 89:31-95 (2009) doi:10.1016/S1877-1173(09)89003-0
* Carling T et al. Familial hypercalcemia and hypercalciuria caused by a novel mutation in the cytoplasmic tail of the calcium receptor. J Clin Endocrinol Metab 85:2042-7 (2000) doi:10.1210/jcem.85.5.6477
* Pollak MR et al. Mutations in the human Ca(2+)-sensing receptor gene cause familial hypocalciuric hypercalcemia and neonatal severe hyperparathyroidism. Cell 75:1297-303 (1993) PMID:7916660
* Pearce SH et al. Calcium-sensing receptor mutations in familial benign hypercalcemia and neonatal hyperparathyroidism. J Clin Invest 96:2683-92 (1995) PMID:8675635
* Kobayashi M et al. Two novel missense mutations in calcium-sensing receptor gene associated with neonatal severe hyperparathyroidism. J Clin Endocrinol Metab 82:2716-9 (1997) PMID:9253359
* Ward BK et al. Functional deletion of the calcium-sensing receptor in a case of neonatal severe hyperparathyroidism. J Clin Endocrinol Metab 89:3721-30 (2004) doi:10.1210/jc.2003-031653
* Warner J et al. Genetic testing in familial isolated hyperparathyroidism: unexpected results and their implications. J Med Genet 41:155-60 (2004) doi:10.1136/jmg.2003.016725
* Colella M et al. Recent advances in understanding the extracellular calcium-sensing receptor. F1000Res 5:F1000 Faculty Rev-2535 (2016) doi:10.12688/f1000research.8963.1
